Organism: Homo sapiens

Receptors in cell-cell communication lists:
LHCGR (Lutropin-choriogonadotropic hormone receptor): listed by ConnectomeDB2025; PMID 12727981

Ligand: CGB1
Protein name: Choriogonadotropin subunit beta variant 1